MNXR180978: D-arabinose 1-dehydrogenase [NAD(P)]

Reaction: NADH (MNXM10) + H(+) (MNXM1) + D-arabinono-1,4-lactone (MNXM778) = beta-D-arabinopyranose (MNXM1369504) + NAD(+) (MNXM8)
Mass and charge balanced.
EC numbers: 1.1.1.117 (D-arabinose 1-dehydrogenase [NAD(P)(+)])

The same reaction in each source database:
- ModelSEED rxn35590 (D-arabinose 1-dehydrogenase [NAD(P)]; 1.1.1.117-RXN.c.metaexp.CPD-12049_NAD_NADH; D-arabinose 1-dehydrogenase [NAD(P)+]; D-arabinose:NAD(P)+ 1-oxidoreductase): NAD + beta-D-arabinopyranose = NADH + H+ + D-Arabinono-1,4-lactone
